emx3 (ZFIN:ZDB-GENE-990415-53)
GO-CAM causal activity model. Organism: Danio rerio.

Annotated activities:
- emx3 acts causally upstream of or within central nervous system projection neuron axonogenesis [mutant phenotype: PMID 19650145]
- emx3 acts causally upstream of or within telencephalon development [mutant phenotype: PMID 19650145]
- emx3 acts causally upstream of or within brain development [expression pattern: PMID 8592638]
- emx3 acts causally upstream of or within early neuron differentiation in forebrain [mutant phenotype: PMID 19650145]